Acrolein (part 25 of 29)
Homo sapiens, Comparative Toxicogenomics Database, MeSH D000171

- [Acrolein co-treated with methacrylaldehyde co-treated with alpha-pinene co-treated with Ozone] results in increased oxidation of TGFB1I1 mRNA (PMID 32699268)
- [Air Pollutants results in increased abundance of [Acrolein co-treated with methacrylaldehyde co-treated with alpha-pinene co-treated with Ozone]] which results in increased oxidation of TGFB1I1 mRNA (PMID 32699268)
- [Acrolein co-treated with methacrylaldehyde co-treated with alpha-pinene co-treated with Ozone] results in increased oxidation of TGFBR1 mRNA (PMID 32699268)
- [Air Pollutants results in increased abundance of [Acrolein co-treated with methacrylaldehyde co-treated with alpha-pinene co-treated with Ozone]] which results in increased oxidation of TGFBR1 mRNA (PMID 32699268)
- [Acrolein co-treated with methacrylaldehyde co-treated with alpha-pinene co-treated with Ozone] results in decreased expression of TGIF1 mRNA (PMID 32699268)
- [Air Pollutants results in increased abundance of [Acrolein co-treated with methacrylaldehyde co-treated with alpha-pinene co-treated with Ozone]] which results in decreased expression of TGIF1 mRNA (PMID 32699268)
- [Acrolein co-treated with methacrylaldehyde co-treated with alpha-pinene co-treated with Ozone] affects the expression of TGOLN2 mRNA (PMID 32699268)
- [Acrolein co-treated with methacrylaldehyde co-treated with Ozone] results in increased expression of TGOLN2 mRNA (PMID 32845096)
- [Air Pollutants results in increased abundance of [Acrolein co-treated with methacrylaldehyde co-treated with alpha-pinene co-treated with Ozone]] which affects the expression of TGOLN2 mRNA (PMID 32699268)
- [Acrolein co-treated with methacrylaldehyde co-treated with alpha-pinene co-treated with Ozone] results in increased expression of THEMIS2 mRNA (PMID 32699268)
- [Air Pollutants results in increased abundance of [Acrolein co-treated with methacrylaldehyde co-treated with alpha-pinene co-treated with Ozone]] which results in increased expression of THEMIS2 mRNA (PMID 32699268)
- [Acrolein co-treated with methacrylaldehyde co-treated with alpha-pinene co-treated with Ozone] results in increased expression of and results in increased oxidation of THOC1 mRNA (PMID 32699268)
- [Air Pollutants results in increased abundance of [Acrolein co-treated with methacrylaldehyde co-treated with alpha-pinene co-treated with Ozone]] which results in increased expression of and results in increased oxidation of THOC1 mRNA (PMID 32699268)
- [Acrolein co-treated with methacrylaldehyde co-treated with alpha-pinene co-treated with Ozone] results in increased oxidation of THOC2 mRNA (PMID 32699268)
- [Air Pollutants results in increased abundance of [Acrolein co-treated with methacrylaldehyde co-treated with alpha-pinene co-treated with Ozone]] which results in increased oxidation of THOC2 mRNA (PMID 32699268)
- [Acrolein co-treated with methacrylaldehyde co-treated with Ozone] results in decreased expression of THOC6 mRNA (PMID 32845096)
- [Acrolein co-treated with methacrylaldehyde co-treated with alpha-pinene co-treated with Ozone] results in decreased expression of and results in increased oxidation of THRB mRNA (PMID 32699268)
- [Air Pollutants results in increased abundance of [Acrolein co-treated with methacrylaldehyde co-treated with alpha-pinene co-treated with Ozone]] which results in decreased expression of and results in increased oxidation of THRB mRNA (PMID 32699268)
- [Acrolein co-treated with methacrylaldehyde co-treated with alpha-pinene co-treated with Ozone] results in decreased expression of THSD4 mRNA (PMID 32699268)
- [Air Pollutants results in increased abundance of [Acrolein co-treated with methacrylaldehyde co-treated with alpha-pinene co-treated with Ozone]] which results in decreased expression of THSD4 mRNA (PMID 32699268)
- [Acrolein co-treated with methacrylaldehyde co-treated with alpha-pinene co-treated with Ozone] results in increased oxidation of TIA1 mRNA (PMID 32699268)
- [Air Pollutants results in increased abundance of [Acrolein co-treated with methacrylaldehyde co-treated with alpha-pinene co-treated with Ozone]] which results in increased oxidation of TIA1 mRNA (PMID 32699268)
- [Acrolein co-treated with methacrylaldehyde co-treated with alpha-pinene co-treated with Ozone] results in increased oxidation of TIAM1 mRNA (PMID 32699268)
- [Air Pollutants results in increased abundance of [Acrolein co-treated with methacrylaldehyde co-treated with alpha-pinene co-treated with Ozone]] which results in increased oxidation of TIAM1 mRNA (PMID 32699268)
- [Acrolein co-treated with methacrylaldehyde co-treated with alpha-pinene co-treated with Ozone] results in increased oxidation of TICRR mRNA (PMID 32699268)
- [Air Pollutants results in increased abundance of [Acrolein co-treated with methacrylaldehyde co-treated with alpha-pinene co-treated with Ozone]] which results in increased oxidation of TICRR mRNA (PMID 32699268)
- [Acrolein co-treated with methacrylaldehyde co-treated with alpha-pinene co-treated with Ozone] results in increased oxidation of TIMM17A mRNA (PMID 32699268)
- [Air Pollutants results in increased abundance of [Acrolein co-treated with methacrylaldehyde co-treated with alpha-pinene co-treated with Ozone]] which results in increased oxidation of TIMM17A mRNA (PMID 32699268)
- [Acrolein co-treated with methacrylaldehyde co-treated with alpha-pinene co-treated with Ozone] results in decreased expression of and results in increased oxidation of TIMM44 mRNA (PMID 32699268)
- [Air Pollutants results in increased abundance of [Acrolein co-treated with methacrylaldehyde co-treated with alpha-pinene co-treated with Ozone]] which results in decreased expression of and results in increased oxidation of TIMM44 mRNA (PMID 32699268)
- [Acrolein co-treated with methacrylaldehyde co-treated with alpha-pinene co-treated with Ozone] results in decreased expression of TIMM50 mRNA (PMID 32699268)
- [Air Pollutants results in increased abundance of [Acrolein co-treated with methacrylaldehyde co-treated with alpha-pinene co-treated with Ozone]] which results in decreased expression of TIMM50 mRNA (PMID 32699268)
- [Acrolein co-treated with methacrylaldehyde co-treated with alpha-pinene co-treated with Ozone] results in increased expression of TINF2 mRNA (PMID 32699268)
- [Air Pollutants results in increased abundance of [Acrolein co-treated with methacrylaldehyde co-treated with alpha-pinene co-treated with Ozone]] which results in increased expression of TINF2 mRNA (PMID 32699268)
- [Acrolein co-treated with methacrylaldehyde co-treated with alpha-pinene co-treated with Ozone] results in decreased expression of and results in increased oxidation of TJP2 mRNA (PMID 32699268)
- [Air Pollutants results in increased abundance of [Acrolein co-treated with methacrylaldehyde co-treated with alpha-pinene co-treated with Ozone]] which results in decreased expression of and results in increased oxidation of TJP2 mRNA (PMID 32699268)
- [Acrolein co-treated with methacrylaldehyde co-treated with alpha-pinene co-treated with Ozone] results in increased expression of TLE3 mRNA (PMID 32699268)
- [Air Pollutants results in increased abundance of [Acrolein co-treated with methacrylaldehyde co-treated with alpha-pinene co-treated with Ozone]] which results in increased expression of TLE3 mRNA (PMID 32699268)
- [Acrolein co-treated with methacrylaldehyde co-treated with alpha-pinene co-treated with Ozone] results in decreased expression of and results in increased oxidation of TLN2 mRNA (PMID 32699268)
- [Acrolein co-treated with methacrylaldehyde co-treated with Ozone] results in decreased expression of TLN2 mRNA (PMID 32845096)
- [Air Pollutants results in increased abundance of [Acrolein co-treated with methacrylaldehyde co-treated with alpha-pinene co-treated with Ozone]] which results in decreased expression of and results in increased oxidation of TLN2 mRNA (PMID 32699268)
- Acetylcysteine inhibits the reaction [Acrolein promotes the reaction [Lipopolysaccharides results in increased expression of TLR4 protein]] (PMID 36055550)
- Acetylcysteine inhibits the reaction [Acrolein results in increased expression of TLR4 protein] (PMID 36055550)
- [Acrolein co-treated with methacrylaldehyde co-treated with alpha-pinene co-treated with Ozone] results in decreased expression of TLR4 mRNA (PMID 32699268)
- Acrolein promotes the reaction [Lipopolysaccharides results in increased expression of TLR4 protein] (PMID 36055550)
- [Air Pollutants results in increased abundance of [Acrolein co-treated with methacrylaldehyde co-treated with alpha-pinene co-treated with Ozone]] which results in decreased expression of TLR4 mRNA (PMID 32699268)
- [Acrolein co-treated with methacrylaldehyde co-treated with alpha-pinene co-treated with Ozone] results in increased oxidation of TM7SF2 mRNA (PMID 32699268)
- [Air Pollutants results in increased abundance of [Acrolein co-treated with methacrylaldehyde co-treated with alpha-pinene co-treated with Ozone]] which results in increased oxidation of TM7SF2 mRNA (PMID 32699268)
- [Acrolein co-treated with methacrylaldehyde co-treated with alpha-pinene co-treated with Ozone] results in increased expression of and results in increased oxidation of TMBIM6 mRNA (PMID 32699268)
- [Air Pollutants results in increased abundance of [Acrolein co-treated with methacrylaldehyde co-treated with alpha-pinene co-treated with Ozone]] which results in increased expression of and results in increased oxidation of TMBIM6 mRNA (PMID 32699268)
- [Acrolein co-treated with methacrylaldehyde co-treated with alpha-pinene co-treated with Ozone] results in increased expression of TMC6 mRNA (PMID 32699268)
- [Air Pollutants results in increased abundance of [Acrolein co-treated with methacrylaldehyde co-treated with alpha-pinene co-treated with Ozone]] which results in increased expression of TMC6 mRNA (PMID 32699268)
- [Acrolein co-treated with methacrylaldehyde co-treated with alpha-pinene co-treated with Ozone] results in increased oxidation of TMED2 mRNA (PMID 32699268)
- [Acrolein co-treated with methacrylaldehyde co-treated with Ozone] results in increased oxidation of TMED2 mRNA (PMID 32845096)
- [Air Pollutants results in increased abundance of [Acrolein co-treated with methacrylaldehyde co-treated with alpha-pinene co-treated with Ozone]] which results in increased oxidation of TMED2 mRNA (PMID 32699268)
- [Acrolein co-treated with methacrylaldehyde co-treated with alpha-pinene co-treated with Ozone] results in increased expression of TMEM106C mRNA (PMID 32699268)
- [Air Pollutants results in increased abundance of [Acrolein co-treated with methacrylaldehyde co-treated with alpha-pinene co-treated with Ozone]] which results in increased expression of TMEM106C mRNA (PMID 32699268)
- [Acrolein co-treated with methacrylaldehyde co-treated with alpha-pinene co-treated with Ozone] results in increased oxidation of TMEM14B mRNA (PMID 32699268)
- [Air Pollutants results in increased abundance of [Acrolein co-treated with methacrylaldehyde co-treated with alpha-pinene co-treated with Ozone]] which results in increased oxidation of TMEM14B mRNA (PMID 32699268)
- [Acrolein co-treated with methacrylaldehyde co-treated with alpha-pinene co-treated with Ozone] results in increased oxidation of TMEM161A mRNA (PMID 32699268)
- [Air Pollutants results in increased abundance of [Acrolein co-treated with methacrylaldehyde co-treated with alpha-pinene co-treated with Ozone]] which results in increased oxidation of TMEM161A mRNA (PMID 32699268)
- [Acrolein co-treated with methacrylaldehyde co-treated with alpha-pinene co-treated with Ozone] results in increased expression of TMEM161B mRNA (PMID 32699268)
- [Air Pollutants results in increased abundance of [Acrolein co-treated with methacrylaldehyde co-treated with alpha-pinene co-treated with Ozone]] which results in increased expression of TMEM161B mRNA (PMID 32699268)
- [Acrolein co-treated with methacrylaldehyde co-treated with alpha-pinene co-treated with Ozone] results in increased oxidation of TMEM167A mRNA (PMID 32699268)
- [Air Pollutants results in increased abundance of [Acrolein co-treated with methacrylaldehyde co-treated with alpha-pinene co-treated with Ozone]] which results in increased oxidation of TMEM167A mRNA (PMID 32699268)
- [Acrolein co-treated with methacrylaldehyde co-treated with alpha-pinene co-treated with Ozone] results in decreased expression of TMEM209 mRNA (PMID 32699268)
- [Air Pollutants results in increased abundance of [Acrolein co-treated with methacrylaldehyde co-treated with alpha-pinene co-treated with Ozone]] which results in decreased expression of TMEM209 mRNA (PMID 32699268)
- [Acrolein co-treated with methacrylaldehyde co-treated with alpha-pinene co-treated with Ozone] results in increased oxidation of TMEM214 mRNA (PMID 32699268)
- [Acrolein co-treated with methacrylaldehyde co-treated with Ozone] results in increased oxidation of TMEM214 mRNA (PMID 32845096)
- [Air Pollutants results in increased abundance of [Acrolein co-treated with methacrylaldehyde co-treated with alpha-pinene co-treated with Ozone]] which results in increased oxidation of TMEM214 mRNA (PMID 32699268)
- [Acrolein co-treated with methacrylaldehyde co-treated with alpha-pinene co-treated with Ozone] results in decreased expression of TMEM230 mRNA (PMID 32699268)
- [Air Pollutants results in increased abundance of [Acrolein co-treated with methacrylaldehyde co-treated with alpha-pinene co-treated with Ozone]] which results in decreased expression of TMEM230 mRNA (PMID 32699268)
- [Acrolein co-treated with methacrylaldehyde co-treated with alpha-pinene co-treated with Ozone] results in increased oxidation of TMEM259 mRNA (PMID 32699268)
- [Air Pollutants results in increased abundance of [Acrolein co-treated with methacrylaldehyde co-treated with alpha-pinene co-treated with Ozone]] which results in increased oxidation of TMEM259 mRNA (PMID 32699268)
- [Acrolein co-treated with methacrylaldehyde co-treated with alpha-pinene co-treated with Ozone] results in increased oxidation of TMEM50B mRNA (PMID 32699268)
- [Air Pollutants results in increased abundance of [Acrolein co-treated with methacrylaldehyde co-treated with alpha-pinene co-treated with Ozone]] which results in increased oxidation of TMEM50B mRNA (PMID 32699268)
- [Acrolein co-treated with methacrylaldehyde co-treated with alpha-pinene co-treated with Ozone] results in increased oxidation of TMEM59 mRNA (PMID 32699268)
- [Air Pollutants results in increased abundance of [Acrolein co-treated with methacrylaldehyde co-treated with alpha-pinene co-treated with Ozone]] which results in increased oxidation of TMEM59 mRNA (PMID 32699268)
- [Acrolein co-treated with methacrylaldehyde co-treated with alpha-pinene co-treated with Ozone] results in increased oxidation of TMEM63B mRNA (PMID 32699268)
- [Air Pollutants results in increased abundance of [Acrolein co-treated with methacrylaldehyde co-treated with alpha-pinene co-treated with Ozone]] which results in increased oxidation of TMEM63B mRNA (PMID 32699268)
- [Acrolein co-treated with methacrylaldehyde co-treated with alpha-pinene co-treated with Ozone] results in increased oxidation of TMEM87B mRNA (PMID 32699268)
- [Air Pollutants results in increased abundance of [Acrolein co-treated with methacrylaldehyde co-treated with alpha-pinene co-treated with Ozone]] which results in increased oxidation of TMEM87B mRNA (PMID 32699268)
- [Acrolein co-treated with methacrylaldehyde co-treated with alpha-pinene co-treated with Ozone] results in increased oxidation of TNC mRNA (PMID 32699268)
- [Air Pollutants results in increased abundance of [Acrolein co-treated with methacrylaldehyde co-treated with alpha-pinene co-treated with Ozone]] which results in increased oxidation of TNC mRNA (PMID 32699268)
- Acetylcysteine inhibits the reaction [Acrolein promotes the reaction [Lipopolysaccharides results in increased expression of TNF mRNA]] (PMID 36055550)
- Acetylcysteine inhibits the reaction [Acrolein results in increased expression of TNF mRNA] (PMID 36055550)
- Acetylcysteine inhibits the reaction [Lipopolysaccharides promotes the reaction [Acrolein results in increased expression of TNF mRNA]] (PMID 36055550)
- Acrolein promotes the reaction [Lipopolysaccharides results in increased expression of TNF mRNA] (PMID 36055550)
- Apigenin analog inhibits the reaction [Acrolein promotes the reaction [Lipopolysaccharides results in increased expression of TNF mRNA]] (PMID 36055550)
- Apigenin analog inhibits the reaction [Lipopolysaccharides promotes the reaction [Acrolein results in increased expression of TNF mRNA]] (PMID 36055550)
- Apigenin inhibits the reaction [Acrolein promotes the reaction [Lipopolysaccharides results in increased expression of TNF mRNA]] (PMID 36055550)
- Apigenin inhibits the reaction [Lipopolysaccharides promotes the reaction [Acrolein results in increased expression of TNF mRNA]] (PMID 36055550)
- Lipopolysaccharides promotes the reaction [Acrolein results in increased expression of TNF mRNA] (PMID 36055550)
- Phenylbutyrates inhibits the reaction [Acrolein results in increased expression of TNF mRNA] (PMID 18951912)
- ST2825 inhibits the reaction [Acrolein results in increased expression of TNF protein] (PMID 36055550)
- [Acrolein co-treated with methacrylaldehyde co-treated with alpha-pinene co-treated with Ozone] results in increased oxidation of TNFAIP1 mRNA (PMID 32699268)
- [Air Pollutants results in increased abundance of [Acrolein co-treated with methacrylaldehyde co-treated with alpha-pinene co-treated with Ozone]] which results in increased oxidation of TNFAIP1 mRNA (PMID 32699268)
- [Acrolein co-treated with methacrylaldehyde co-treated with alpha-pinene co-treated with Ozone] results in increased oxidation of TNFAIP3 mRNA (PMID 32699268)
- [Air Pollutants results in increased abundance of [Acrolein co-treated with methacrylaldehyde co-treated with alpha-pinene co-treated with Ozone]] which results in increased oxidation of TNFAIP3 mRNA (PMID 32699268)
- [Acrolein co-treated with methacrylaldehyde co-treated with alpha-pinene co-treated with Ozone] results in increased oxidation of TNFAIP8 mRNA (PMID 32699268)
- [Air Pollutants results in increased abundance of [Acrolein co-treated with methacrylaldehyde co-treated with alpha-pinene co-treated with Ozone]] which results in increased oxidation of TNFAIP8 mRNA (PMID 32699268)
- [Acrolein co-treated with methacrylaldehyde co-treated with alpha-pinene co-treated with Ozone] results in increased oxidation of TNFRSF1A mRNA (PMID 32699268)
- [Air Pollutants results in increased abundance of [Acrolein co-treated with methacrylaldehyde co-treated with alpha-pinene co-treated with Ozone]] which results in increased oxidation of TNFRSF1A mRNA (PMID 32699268)
- [Acrolein co-treated with methacrylaldehyde co-treated with alpha-pinene co-treated with Ozone] results in increased expression of and results in increased oxidation of TNIP1 mRNA (PMID 32699268)
- [Acrolein co-treated with methacrylaldehyde co-treated with Ozone] results in increased oxidation of TNIP1 mRNA (PMID 32845096)
- [Air Pollutants results in increased abundance of [Acrolein co-treated with methacrylaldehyde co-treated with alpha-pinene co-treated with Ozone]] which results in increased expression of and results in increased oxidation of TNIP1 mRNA (PMID 32699268)
- [Acrolein co-treated with methacrylaldehyde co-treated with alpha-pinene co-treated with Ozone] results in increased oxidation of TNK2 mRNA (PMID 32699268)
- [Air Pollutants results in increased abundance of [Acrolein co-treated with methacrylaldehyde co-treated with alpha-pinene co-treated with Ozone]] which results in increased oxidation of TNK2 mRNA (PMID 32699268)
- [Acrolein co-treated with methacrylaldehyde co-treated with alpha-pinene co-treated with Ozone] results in increased expression of TNKS mRNA (PMID 32699268)
- [Acrolein co-treated with methacrylaldehyde co-treated with Ozone] results in increased expression of TNKS mRNA (PMID 32845096)
- [Air Pollutants results in increased abundance of [Acrolein co-treated with methacrylaldehyde co-treated with alpha-pinene co-treated with Ozone]] which results in increased expression of TNKS mRNA (PMID 32699268)
- [Acrolein co-treated with methacrylaldehyde co-treated with alpha-pinene co-treated with Ozone] results in increased oxidation of TNPO1 mRNA (PMID 32699268)
- [Air Pollutants results in increased abundance of [Acrolein co-treated with methacrylaldehyde co-treated with alpha-pinene co-treated with Ozone]] which results in increased oxidation of TNPO1 mRNA (PMID 32699268)
- [Acrolein co-treated with methacrylaldehyde co-treated with alpha-pinene co-treated with Ozone] results in decreased expression of TNRC18 mRNA (PMID 32699268)
- [Acrolein co-treated with methacrylaldehyde co-treated with Ozone] results in decreased expression of TNRC18 mRNA (PMID 32845096)
- [Air Pollutants results in increased abundance of [Acrolein co-treated with methacrylaldehyde co-treated with alpha-pinene co-treated with Ozone]] which results in decreased expression of TNRC18 mRNA (PMID 32699268)
- [Acrolein co-treated with methacrylaldehyde co-treated with alpha-pinene co-treated with Ozone] results in decreased expression of TNRC6B mRNA (PMID 32699268)
- [Air Pollutants results in increased abundance of [Acrolein co-treated with methacrylaldehyde co-treated with alpha-pinene co-treated with Ozone]] which results in decreased expression of TNRC6B mRNA (PMID 32699268)
- [Acrolein co-treated with methacrylaldehyde co-treated with Ozone] results in increased expression of TNS2 mRNA (PMID 32845096)
- [Acrolein co-treated with methacrylaldehyde co-treated with alpha-pinene co-treated with Ozone] results in increased expression of TNS3 mRNA (PMID 32699268)
- [Acrolein co-treated with methacrylaldehyde co-treated with Ozone] results in increased expression of TNS3 mRNA (PMID 32845096)
- [Air Pollutants results in increased abundance of [Acrolein co-treated with methacrylaldehyde co-treated with alpha-pinene co-treated with Ozone]] which results in increased expression of TNS3 mRNA (PMID 32699268)
- [Acrolein co-treated with methacrylaldehyde co-treated with alpha-pinene co-treated with Ozone] results in increased expression of TOGARAM1 mRNA (PMID 32699268)
- [Air Pollutants results in increased abundance of [Acrolein co-treated with methacrylaldehyde co-treated with alpha-pinene co-treated with Ozone]] which results in increased expression of TOGARAM1 mRNA (PMID 32699268)
- [Acrolein co-treated with methacrylaldehyde co-treated with Ozone] results in decreased expression of TOM1L1 mRNA (PMID 32845096)
- [Acrolein co-treated with methacrylaldehyde co-treated with alpha-pinene co-treated with Ozone] results in decreased expression of TOMM40L mRNA (PMID 32699268)
- [Air Pollutants results in increased abundance of [Acrolein co-treated with methacrylaldehyde co-treated with alpha-pinene co-treated with Ozone]] which results in decreased expression of TOMM40L mRNA (PMID 32699268)
- [Acrolein co-treated with methacrylaldehyde co-treated with alpha-pinene co-treated with Ozone] results in increased expression of TOP3A mRNA (PMID 32699268)
- [Acrolein co-treated with methacrylaldehyde co-treated with Ozone] results in increased expression of TOP3A mRNA (PMID 32845096)
- [Air Pollutants results in increased abundance of [Acrolein co-treated with methacrylaldehyde co-treated with alpha-pinene co-treated with Ozone]] which results in increased expression of TOP3A mRNA (PMID 32699268)
- [Acrolein co-treated with methacrylaldehyde co-treated with alpha-pinene co-treated with Ozone] results in increased oxidation of TOR1AIP1 mRNA (PMID 32699268)
- [Air Pollutants results in increased abundance of [Acrolein co-treated with methacrylaldehyde co-treated with alpha-pinene co-treated with Ozone]] which results in increased oxidation of TOR1AIP1 mRNA (PMID 32699268)
- [Acrolein co-treated with methacrylaldehyde co-treated with alpha-pinene co-treated with Ozone] results in decreased expression of TOR1AIP2 mRNA (PMID 32699268)
- [Air Pollutants results in increased abundance of [Acrolein co-treated with methacrylaldehyde co-treated with alpha-pinene co-treated with Ozone]] which results in decreased expression of TOR1AIP2 mRNA (PMID 32699268)
- Acrolein inhibits the reaction [Benzo(a)pyrene results in increased activity of TP53 protein] (PMID 12807757)
- TP53 protein affects the susceptibility to Acrolein (PMID 29964147)
- [Acrolein co-treated with methacrylaldehyde co-treated with alpha-pinene co-treated with Ozone] results in decreased expression of TP53BP1 mRNA (PMID 32699268)
- [Air Pollutants results in increased abundance of [Acrolein co-treated with methacrylaldehyde co-treated with alpha-pinene co-treated with Ozone]] which results in decreased expression of TP53BP1 mRNA (PMID 32699268)
- [Acrolein co-treated with methacrylaldehyde co-treated with alpha-pinene co-treated with Ozone] results in increased oxidation of TPI1 mRNA (PMID 32699268)
- [Acrolein co-treated with methacrylaldehyde co-treated with Ozone] results in increased oxidation of TPI1 mRNA (PMID 32845096)
- [Air Pollutants results in increased abundance of [Acrolein co-treated with methacrylaldehyde co-treated with alpha-pinene co-treated with Ozone]] which results in increased oxidation of TPI1 mRNA (PMID 32699268)
- [Acrolein co-treated with methacrylaldehyde co-treated with alpha-pinene co-treated with Ozone] results in increased oxidation of TPM1 mRNA (PMID 32699268)
- [Air Pollutants results in increased abundance of [Acrolein co-treated with methacrylaldehyde co-treated with alpha-pinene co-treated with Ozone]] which results in increased oxidation of TPM1 mRNA (PMID 32699268)
- [Acrolein co-treated with methacrylaldehyde co-treated with alpha-pinene co-treated with Ozone] results in increased oxidation of TPM3 mRNA (PMID 32699268)
- [Air Pollutants results in increased abundance of [Acrolein co-treated with methacrylaldehyde co-treated with alpha-pinene co-treated with Ozone]] which results in increased oxidation of TPM3 mRNA (PMID 32699268)
- [Acrolein co-treated with methacrylaldehyde co-treated with alpha-pinene co-treated with Ozone] results in increased oxidation of TPM4 mRNA (PMID 32699268)
- [Air Pollutants results in increased abundance of [Acrolein co-treated with methacrylaldehyde co-treated with alpha-pinene co-treated with Ozone]] which results in increased oxidation of TPM4 mRNA (PMID 32699268)
- [Acrolein co-treated with methacrylaldehyde co-treated with alpha-pinene co-treated with Ozone] results in decreased expression of TPRA1 mRNA (PMID 32699268)
- [Air Pollutants results in increased abundance of [Acrolein co-treated with methacrylaldehyde co-treated with alpha-pinene co-treated with Ozone]] which results in decreased expression of TPRA1 mRNA (PMID 32699268)
- [Acrolein co-treated with methacrylaldehyde co-treated with alpha-pinene co-treated with Ozone] results in increased oxidation of TPRKB mRNA (PMID 32699268)
- [Air Pollutants results in increased abundance of [Acrolein co-treated with methacrylaldehyde co-treated with alpha-pinene co-treated with Ozone]] which results in increased oxidation of TPRKB mRNA (PMID 32699268)
- [Acrolein co-treated with methacrylaldehyde co-treated with alpha-pinene co-treated with Ozone] results in increased expression of TPT1 mRNA (PMID 32699268)
- [Air Pollutants results in increased abundance of [Acrolein co-treated with methacrylaldehyde co-treated with alpha-pinene co-treated with Ozone]] which results in increased expression of TPT1 mRNA (PMID 32699268)
- [Acrolein co-treated with methacrylaldehyde co-treated with alpha-pinene co-treated with Ozone] results in decreased expression of TRA2B mRNA (PMID 32699268)
- [Air Pollutants results in increased abundance of [Acrolein co-treated with methacrylaldehyde co-treated with alpha-pinene co-treated with Ozone]] which results in decreased expression of TRA2B mRNA (PMID 32699268)
- [Acrolein co-treated with methacrylaldehyde co-treated with alpha-pinene co-treated with Ozone] results in increased oxidation of TRAF3 mRNA (PMID 32699268)
- [Air Pollutants results in increased abundance of [Acrolein co-treated with methacrylaldehyde co-treated with alpha-pinene co-treated with Ozone]] which results in increased oxidation of TRAF3 mRNA (PMID 32699268)
- [Acrolein co-treated with methacrylaldehyde co-treated with alpha-pinene co-treated with Ozone] results in increased oxidation of TRAF3IP2 mRNA (PMID 32699268)
- [Air Pollutants results in increased abundance of [Acrolein co-treated with methacrylaldehyde co-treated with alpha-pinene co-treated with Ozone]] which results in increased oxidation of TRAF3IP2 mRNA (PMID 32699268)
- [Acrolein co-treated with methacrylaldehyde co-treated with alpha-pinene co-treated with Ozone] results in increased oxidation of TRAM1 mRNA (PMID 32699268)
- [Air Pollutants results in increased abundance of [Acrolein co-treated with methacrylaldehyde co-treated with alpha-pinene co-treated with Ozone]] which results in increased oxidation of TRAM1 mRNA (PMID 32699268)
- [Acrolein co-treated with methacrylaldehyde co-treated with alpha-pinene co-treated with Ozone] affects the expression of and affects the oxidation of TRANK1 mRNA (PMID 32699268)
